Organism: Aspergillus hancockii FRR 3425
Core enzymes: NRPS, NRPS-like

Genes, in cluster order
- hkm12 (BBP40_009476; KAF7597138.1; 700 aa, -): phenylalanine ammonia-lyase Hkm12
- hkm11 (BBP40_009477; KAF7597139.1; 1305 aa, +): nonribosomal peptide synthetase Hkm11
- hkm10 (BBP40_009478; KAF7597140.1; 1020 aa, -): NRPS-like carboxylic acid reductase Hkm10
- hkm9 (BBP40_009479; KAF7597141.1; 335 aa, +): short-chain dehydrogenase/reductase Hkm9
- hkm8 (BBP40_009480; KAF7597142.1; 236 aa, -): methyltransferase Hkm8
- hkm7 (BBP40_009481; KAF7597143.1; 587 aa, +): FAD-dependent monooxygenase Hkm7
- hkm6 (BBP40_009482; KAF7597144.1; 364 aa, +): tyrosinase Hkm6
- hkm5 (BBP40_009483; KAF7597145.1; 512 aa, +): cytochrome P450 monooxygenase Hkm5
- hkm4 (BBP40_009484; KAF7597146.1; 305 aa, -): 2OG-Fe(II)-dependent dioxygenase Hkm4
- hkm3 (BBP40_009485; KAF7597147.1; 484 aa, +): acetyltransferase Hkm3

References: PMID 33242032, doi:10.1039/d0ob02243h

The cluster makes hancockiamide C (FunBGCs FBGC00392).